# menth-8-en-2-ol:NAD+ oxidoreductase
KEGG reaction R06376

Equation:
(1R,2R,4R)-Dihydrocarveol + NAD+ <=> (1R,4R)-Dihydrocarvone + NADH + H+

Compounds:
- NAD+ (C00003, C21H28N7O14P2)
- NADH (C00004, C21H29N7O14P2)
- H+ (C00080, H)
- (1R,2R,4R)-Dihydrocarveol (C11396, C10H18O)
- (1R,4R)-Dihydrocarvone (C11398, C10H16O)

Substrate-product pairs:
- NAD+ / NADH (RC00001)
- (1R,2R,4R)-Dihydrocarveol / (1R,4R)-Dihydrocarvone (RC00154)

Pathways:
- Limonene degradation (map00903)

Enzymes:
- dihydrocarveol dehydrogenase (EC 1.1.1.296)

Cross-references:
- RHEA: 32390
